Effects of abnormal DA release and stimulation of DA receptors on proteasome and autophagy
Cell Clearing Systems Bridging Neuro-Immunity and Synaptic Plasticity. Fiona Limanaqi, et al. Int J Mol Sci. 2019 May;20(9):2197. PMC6538995, F3

The effects of abnormal DA release and stimulation of DA receptors on proteasome and autophagy. An abnormal amount of intracellular DA may foster the loss of compartmentalized physiological oxidative deamination of DA, which readily undergoes auto-oxidation to produce toxic quinones and highly reactive chemical species such as reactive oxygen species (ROS). In turn, these react with sulfhydryl groups and promote the structural modifications of proteins, lipids, and nucleic acids within the DA axon terminals and surrounding compartments. Structural modifications of proteins translate into the formation of insoluble aggregates overwhelming both the SP and autophagy degradative potential. At the same, the abnormal release of DA produces an abnormal stimulation of post-synaptic DA receptors, which are coupled with intracellular cascades such as protein kinase A and C (PKA/PKC). The non-canonical activation of these cascades promotes the hyper-phosphorylation and activation of glutamate (GLUT) receptors and ion channels, which foster GLUT hyper-responsivity and Ca2+ uptake converging in the increase of oxidative stress. Again, the intracellular cascades placed downstream of the DA receptors (mostly D1-like) converge on activating the mammalian target of rapamycin (mTOR) pathway, thus promoting SP and autophagy downregulation. Red arrows in bold indicate increased levels. Plain red arrows indicate the formation of DA-derived toxic quinones and oxidized/misfolded proteins up to insoluble aggregates, and the progression of the various metabolic cascades that arise from abnormal stimulation of DA receptors.
